YDR131C (SGD:S000002538)
Organism: Saccharomyces cerevisiae S288C
Type: Gene Ontology causal activity model

Annotated activities:
- YDR131C acts in SCF-dependent proteasomal ubiquitin-dependent protein catabolic process [genetic interaction: PMID 10582239]
- YDR131C has ubiquitin protein ligase binding [direct assay: PMID 21186364]
Other statements:
- YDR131C (part of SCF ubiquitin ligase complex) [direct assay: PMID 14747994]